GJB1 (Homo sapiens): relations recorded in PhosphoSitePlus

GJB1 has its phosphorylation controlled by EPHA1 [PMID 30401746]; EPHB1 [PMID 30401746]; MST1R [PMID 30401746].